# GT1b-OAc
KEGG glycan G04074
Also called: (Gal)2 (GalNAc)1 (Glc)1 (Neu5Ac)2 (Neu5Ac9Ac)1 (Cer)1

## Properties
Mass: 1605.4 (Cer)
Composition: (Gal)2 (GalNAc)1 (Glc)1 (Neu5Ac)2 (Neu5Ac9Ac)1 (Cer)1

## Cross-references
CCSD
GlyTouCan: G26830YK
JCGGDB: JCGG-STR002338
